Acquired resistance (A) two modes of acquired resistance
Mechanisms of Immune Checkpoint Inhibitor Resistance in Hepatocellular Carcinoma and Strategies for Reversal. Xin-Ye Dai, et al. Cancers (Basel). 2026 Jan;18(1). PMC12784708, F2

Acquired resistance (A) two modes of acquired resistance. (B) the mechanism of acquired resistance. The orange box represents internal factors within the cell, while the blue box shows external factors outside the cell. Acquired immune resistance to ICIs primarily manifests in two distinct forms: adaptive immune editing-related resistance and tumor-intrinsic evolution-driven resistance. In the former, tumors initially subjected to ICI-induced immune pressure gradually evade immune elimination through mechanisms such as clonal selection, downregulation of MHC-I expression, or impaired neoantigen presentation, ultimately developing a novel immune-tolerant phenotype, which is characterized by reduced neoantigen load, B2M mutations, MHC class I downregulation, and upregulation of immunosuppressive molecules (e.g., TIM-3, LAG-3). The latter form arises when tumor cells acquire novel biological properties via genetic mutations, signaling pathway reprogramming (e.g., JAK/STAT), or dedifferentiation, enabling them to sustain survival and escape immune surveillance despite immune attack. Created in https://BioRender.com, accessed on 21 December 2025

Candidate Homo sapiens genes, from OCR of the figure and alias matching: VSIR, TIGIT, LAG3, HAVCR2, CTLA4, TRA, TRB, TRD, TRG, PDCD1, RPL17, SNCA, SPATA2, CD274, IFNK, IFNW1, IFNA1, IFNA2, IFNA4, IFNA5, IFNA6, IFNA7, IFNA8, IFNA10, IFNA13, IFNA14, IFNA16, IFNA17, IFNA21, IFNB1
